Text mining of the figure suggests these Homo sapiens genes: HSP90AA1, RCN1, KRIT1, MID1

Caption: Working model of positive and negative regulators of cell death induced by ER stressors. In SC medium, ER stressors (e.g., miconazole, dithiothreitol, and tunicamycin) activate a signaling pathway involving a mitogen-activated protein kinase (Slt2), a Ca2+ channel (Cch1-Mid1), calmodulin (CaM), Cmk2, calcineurin (Cn), Crz1, and (very weakly) Frt1/Frt2 (Frt1/2) that either inhibits a prodeath pathway or a toxic molecule that is dependent on the function of Hsp90. Direct interactions are represented by narrow black arrows, whereas indirect or undefined interactions are indicated by gray arrows, the strengths of which are proportional to the thicknesses. Pointed arrows indicate stimulatory effects, whereas blunt arrows indicate inhibitory effects.
Paper: Nonapoptotic Death of Saccharomyces cerevisiae Cells That Is Stimulated by Hsp90 and Inhibited by Calcineurin and Cmk2 in Response to Endoplasmic Reticulum Stresses . Drew D. Dudgeon, et al. Eukaryot Cell. 2008 Dec;7(12):2037-2051. PMC2593186, F8
Pathway figure: Working model of positive and negative regulators of cell death induced by ER stressors
